Automatic matches of the figure's words to Homo sapiens gene names (unchecked): HMGB1, TLR9, SRC, RHO, ICAM1, CDC42, RAC1, TNF, IL10

Caption: Signaling pathway of HMGB1-mediated ischemia reperfusion injury. HMGB1 is an early mediator of injury and inflammation in liver, kidney, heart, and brain ischemia reperfusion injury and implicates TLR-4, TLR-9, and RAGE as receptors that are involved in the process. HMGB1's extracellular function partly through activation of MAPKs and NF-κB pathway. (For interpretation of the references to color in this figure legend, the reader is referred to the web version of this article at www.liebertonline.com/ars).
Paper: High-Mobility Group Box 1, Oxidative Stress, and Disease. Daolin Tang, et al. Antioxid Redox Signal. 2011 Apr 1;14(7):1315-1335. PMC3048826, FIG. 12
Pathway figure: Signaling pathway of HMGB1-mediated ischemia reperfusion injury
